O-GlcNAc Modification and Its Role in Diabetic Retinopathy
O-GlcNAc Modification and Its Role in Diabetic Retinopathy. Chengzhi Liu, et al. Metabolites. 2022 Aug;12(8):725. PMC9415332, F2

Schematic representation of the O-GlcNAcylation pathway contributing to type 2 diabetes. In islet cells, high glucose and insulin contribute to OGT overexpression, which leads to insulin resistance by reducing the phosphorylation of insulin receptor substrate (IRS), protein kinase B (Akt), and the interaction between IRS and phosphoinositide 3-kinase (PI3K). Abbreviations: IRS, insulin receptor substrate; Grb2, growth factor receptor-bound protein 2; Sos, salt overly sensitive; Erk, extracellular regulated protein kinases; UDP-GlcNAc, UDP-N-acetylglucosamine; PI3K, phosphoinositide 3-kinase; PIP3, phosphatidylinositol (3,4,5)-triphosphate; Glut4, glucose transporter-4; Gsk3, glycogen synthase kinase 3; mTORC1, mechanistic target of rapamycin complex 1; SREBP, sterol regulatory element-binding protein; FoxO, Forkhead box O; PGC1a, peroxisome proliferator-activated receptor-γ coactivator 1-α; AS160, Akt substrate of 160 kDa; Pdx-1, pancreas-duodenum homeobox-1; GPR40, G protein-coupled receptor 40.
